SynGO synapse annotation of Dnm1
GO-CAM causal activity model. Organism: Mus musculus.
Rationale: Fig.6: "Selective dynamin 1 inhibition through siRNA impairs both synaptic plasticity and associative memory" - "Next, we infused Penetratin1-conjugated dynamin 1-siRNA (80 nM in a final volume of 1.5 μl over 1 minute, bilateral intrahippocampal infusions twice a day for 3 days prior to electrophysiology or behavior). We found a reduction in both contextual fear memory and LTP (Fig. 6B-D).". Experimental description: - "Specific Pathogen Free, male mice, aged 4-5 months, were obtained from Jackson Laboratories. "

Annotated activities:
1. activity of Dnm1 [RNAi, field potential recording: PMID 24643165]
   part of: modulation of chemical synaptic transmission (occurs in glutamatergic synapse (part of hippocampal formation)) [PMID 24643165]

Gene products: Dnm1